MNXR111730: R08152

Reaction: H(+) (MNXM1) + juvenile hormone III carboxylate (MNXM3627) + H2O (WATER) = (10S)-Juvenile hormone III acid diol (MNXM6495)
Mass and charge balanced.
Compounds:
- H(+) (MNXM1; mnx:PROTON), H, charge 1, SMILES [H+]
- juvenile hormone III carboxylate (MNXM3627; chebi:83274), C15H23O3, charge -1, SMILES C/C(=C\C(=O)[O-])CC/C=C(\C)CC[C@H]1OC1(C)C
- H2O (WATER; mnx:WATER), H2O, charge 0, SMILES [H]O[H]
- (10S)-Juvenile hormone III acid diol (MNXM6495; chebi:80538), C15H26O4, charge 0, SMILES C/C(=C\C(=O)O)CC/C=C(\C)CC[C@H](O)C(C)(C)O

The same reaction in each source database:
- KEGG R08152: Juvenile hormone III acid + H2O <=> (10S)-Juvenile hormone III acid diol
- ModelSEED rxn11538 (R08152): H2O + Juvenile hormone III acid = (10S)-Juvenile hormone III acid diol
